MNXR102506: Phosphatidylethanolamine Golgi transport (yeast specific)

Reaction: Phosphatidylethanolamine (yeast specific) (MNXM90651) [side 1] = Phosphatidylethanolamine (yeast specific) (MNXM90651) [side 2]
Mass and charge balanced. Transport between compartments.

The same reaction in each source database:
- BiGG PEtg_SC (Phosphatidylethanolamine Golgi transport (yeast specific)): Phosphatidylethanolamine  yeast specific C3740H7244N100O800P100 [Golgi] = Phosphatidylethanolamine  yeast specific C3740H7244N100O800P100 [cytosol]
- BiGG PEtm_SC (Phosphatidylethanolamine mitochondrial transport (yeast specific)): Phosphatidylethanolamine  yeast specific C3740H7244N100O800P100 [mitochondrion] = Phosphatidylethanolamine  yeast specific C3740H7244N100O800P100 [cytosol]
- BiGG PEtv_SC (Phosphatidylethanolamine vacuolar transport (yeast specific)): Phosphatidylethanolamine  yeast specific C3740H7244N100O800P100 [vacuole] = Phosphatidylethanolamine  yeast specific C3740H7244N100O800P100 [cytosol]
